# EPO
Organism: Homo sapiens
Protein name: Erythropoietin

Ligands in cell-cell communication lists:
EPOR (Erythropoietin receptor): listed by HPMR (via LIANA); most lists have ligand and receptor the other way round